Reaction: Acceptor + 2-Hydroxy-4-isopropenylcyclohexane-1-carboxyl-CoA <-> Reduced acceptor + 4-Isopropenyl-2-oxy-cyclohexanecarboxyl-CoA (SABIO-RK)